Apolipoprotein A-I (gene APOA1, UniProt P15497, BMDBP02125)

Organism: Bos taurus
Type: enzyme
General function: Cell cycle control, cell division, chromosome partitioning
Specific function: Participates in the reverse transport of cholesterol from tissues to the liver for excretion by promoting cholesterol efflux from tissues and by acting as a cofactor for the lecithin cholesterol acyltransferase (LCAT). As part of the SPAP complex, activates spermatozoa motility.

Associated metabolites:
Cholesterol